3-Oxoadipyl-CoA (cpd01507) in ModelSEED biochemistry

formula C27H37N7O20P3S, charge -5, mass 905.0; SMILES CC(C)(COP(=O)([O-])OP(=O)([O-])OC[C@H]1O[C@@H](n2cnc3c(N)ncnc32)[C@H](O)[C@@H]1OP(=O)([O-])[O-])[C@@H](O)C(=O)NCCC(=O)NCCSC(=O)CC(=O)CCC(=O)[O-]; InChIKey VKKKAAPGXHWXOO-BIEWRJSYSA-I

Synonyms: 3'-phosphonatoadenosine 5'-{3-[(3R)-4-{[3-({2-[(5-carboxylato-3-oxopentanoyl)sulfanyl]ethyl}amino)-3-oxopropyl]amino}-3-hydroxy-2,2-dimethyl-4-oxobutyl] diphosphate}; 3-keto-adipyl-coa; 3-ketoadipyl-CoA; 3-oxoadipoyl-CoA; beta-Ketoadipyl-CoA; beta-ketoadipyl-CoA

KEGG C02232; MetaCyc 3-KETO-ADIPYL-COA; ChEBI 57348; BiGG oxadpcoa

Formed in:
- Acetyl-CoA + Succinyl-CoA <=> CoA + 3-Oxoadipyl-CoA (rxn00598, EC 2.3.1.-, 2.3.1.16)
- Succinyl-CoA + 3-Oxoadipate <=> Succinate + 3-Oxoadipyl-CoA (rxn02143, EC 2.8.3.6)
- NAD + (3S)-3-Hydroxyadipyl-CoA <=> NADH + H+ + 3-Oxoadipyl-CoA (rxn04750, EC 1.1.1.157, 1.1.1.35)
- NAD + (3S)-3-Hydroxyadipyl-CoA => NADH + ADP + 3-Oxoadipyl-CoA (rxn31720, EC 1.1.1.35)
Consumed in:
- 3-Oxoadipyl-CoA + H2 => (3S)-3-Hydroxyadipyl-CoA (rxn12773)